# ADP-sugar diphosphatase
KEGG ortholog K18447
Symbol: NUDX14
EC: 3.6.1.21

[Reactions catalysed]
ADP-glucose + H2O <=> AMP + D-Glucose 1-phosphate (R00951)
ADP-ribose + H2O <=> alpha-D-Ribose 1-phosphate + AMP (R01885)
ADP-mannose + H2O <=> AMP + D-Mannose 1-phosphate (R02677)

[Pathways]
Fructose and mannose metabolism (map00051)
Purine metabolism (map00230)
Starch and sucrose metabolism (map00500)
Metabolic pathways (map01100)
Biosynthesis of secondary metabolites (map01110)

[Functional classification]
Enzymes > 3. Hydrolases > 3.6  Acting on acid anhydrides > 3.6.1  In phosphorus-containing anhydrides > 3.6.1.21  ADP-sugar diphosphatase

[Genes in model organisms]
Arabidopsis thaliana (thale cress): NUDX14
Oryza sativa japonica (Japanese rice): 4339996

[Cross-references]
GO: 0019144

[References]
Munoz FJ et al. Cloning, expression and characterization of a Nudix hydrolase that catalyzes the hydrolytic breakdown of ADP-glucose linked to starch biosynthesis in Arabidopsis thaliana. Plant Cell Physiol 47:926-34 (2006) doi:10.1093/pcp/pcj065
